GFER: pathway-derived functional interactions
Reactome functional interaction network. Organism: Homo sapiens.

- GFER acts on [catalysis] CHCHD10, CHCHD2, CHCHD3, CHCHD5, COX19.
- GFER is functionally linked, without direction, to [same complex] CHCHD4.